Pathway figure: NAD+ synthesis pathways
Paper: NAD+ homeostasis in human health and disease. Rubén Zapata‐Pérez, et al. EMBO Mol Med. 2021 Jul 7;13(7):e13943. PMC8261484, F1
Automatic matches of the figure's words to Homo sapiens gene names (unchecked): AFMID, KMO, KYNU, HAAO, SLC29A3, SLC29A2, SLC29A4, SLC29A1, SLC12A8, SLC6A19, ACMSD, QPRT, NAMPT, SLC5A8, SLC22A13, NAPRT, SARM1
Automatic matches of the figure's words to Mus musculus gene names (unchecked): Afmid, Kmo, Kynu, Haao, nr, Slc29a3, Slc29a2, Slc29a4, Slc29a1, Slc12a8, Slc6a19, Acmsd, Qprt, H20, Nampt, Slc5a8, Slc22a13, Naprt, Sarm1

Caption: NAD+ can be synthesized de novo from tryptophan, through the Preiss–Handler pathway from NA or via salvage of the NAD+ precursors NMN, NR, NMNH, or NRH. ACMS: aminocarboxymuconate‐semialdehyde; ACMSD: aminocarboxymuconate‐semialdehyde decarboxylase; AFMID: arylformamidase; AK: adenosine kinase; CD73: cluster of differentiation 73 (5’‐nucleotidase); HAAO: 3‐hydroxyanthranilate 3,4‐dioxygenase; IDO: indoleamine 2,3‐dioxygenase; KMO: kynurenine 3‐monooxygenase; KYNU: kynureninase; NA: nicotinic acid; NADKs: NAD+ kinases; NaAD: nicotinic acid adenine dinucleotide; NAD+: nicotinamide adenine dinucleotide; NADP+: nicotinamide adenine dinucleotide phosphate; NADSYN: NAD+ synthase; NAM: nicotinamide; NaMN: nicotinic acid mononucleotide; NAPRT: nicotinate phosphoribosyltransferase; NMN: nicotinamide mononucleotide; NMNH: reduced nicotinamide mononucleotide; NMNAT: nicotinamide mononucleotide adenylyl transferase; NR: nicotinamide riboside; NRH: reduced nicotinamide riboside; NRK: nicotinamide riboside kinase; QPRT: quinolinate phosphoribosyltransferase; SLC: solute carrier transporter; and TDO: tryptophan 2,3‐dioxygenase.
